Ortholog: extracellular matrix regulatory protein B
KEGG ortholog K24648
Symbol: remB

Genes in model organisms:
- Bacillus subtilis subsp. subtilis 168: yaaB
